GINsim logical model, repository ch4perone/HaveFunWithSysBio: microenv_test (part 1 of 3)

construction parameters:
    Regulatory graph: default_name
    Simulation strategy: 0
    Updating policy: Synchronous    Initial states: 
        *  *  *  *  *  *  *  *  *  *  M1  M1  M1  M1  M1  M1  M1  M1  0
    Inputs: ALL


Species
- s0000000000111111110
- s1000000000111111110
- s0100000000111111110
- s1100000000111111110
- s0010000000111111110
- s1010000000111111110
- s0110000000111111110
- s1110000000111111110
- s0001000000111111110
- s1001000000111111110
- s0101000000111111110
- s1101000000111111110
- s0011000000111111110
- s1011000000111111110
- s0111000000111111110
- s1111000000111111110
- s0000100000111111110
- s1000100000111111110
- s0100100000111111110
- s1100100000111111110
- s0010100000111111110
- s1010100000111111110
- s0110100000111111110
- s1110100000111111110
- s0001100000111111110
- s1001100000111111110
- s0000010000111111110
- s1000010000111111110
- s0101100000111111110
- s1101100000111111110
- s0100010000111111110
- s1100010000111111110
- s0011100000111111110
- s1011100000111111110
- s0010010000111111110
- s1010010000111111110
- s0111100000111111110
- s1111100000111111110
- s0110010000111111110
- s1110010000111111110
- s0001010000111111110
- s1001010000111111110
- s0101010000111111110
- s1101010000111111110
- s0000001000111111110
- s1000001000111111110
- s0100001000111111110
- s1100001000111111110
- s0011010000111111110
- s1011010000111111110
- s0111010000111111110
- s1111010000111111110
- s0010001000111111110
- s1010001000111111110
- s0000110000111111110
- s1000110000111111110
- s0110001000111111110
- s1110001000111111110
- s0100110000111111110
- s1100110000111111110
- s0010110000111111110
- s1010110000111111110
- s0001001000111111110
- s1001001000111111110
- s0110110000111111110
- s1110110000111111110
- s0101001000111111110
- s1101001000111111110
- s0011001000111111110
- s1011001000111111110
- s0000000100111111110
- s1000000100111111110
- s0001110000111111110
- s1001110000111111110
- s0111001000111111110
- s1111001000111111110
- s0100000100111111110
- s1100000100111111110
- s0101110000111111110
- s1101110000111111110
- s0000101000111111110
- s1000101000111111110
- s0100101000111111110
- s1100101000111111110
- s0010000100111111110
- s1010000100111111110
- s0011110000111111110
- s1011110000111111110
- s0110000100111111110
- s1110000100111111110
- s0111110000111111110
- s1111110000111111110
- s0010101000111111110
- s1010101000111111110
- s0110101000111111110
- s1110101000111111110
- s0001000100111111110
- s1001000100111111110
- s0101000100111111110
- s1101000100111111110
- s0001101000111111110
- s1001101000111111110
- s0000011000111111110
- s1000011000111111110
- s0101101000111111110
- s1101101000111111110
- s0100011000111111110
- s1100011000111111110
- s0011000100111111110
- s1011000100111111110
- s0111000100111111110
- s1111000100111111110
- s0000000010111111110
- s1000000010111111110
- s0011101000111111110
- s1011101000111111110
- s0010011000111111110
- s1010011000111111110
- s0000100100111111110
- s1000100100111111110
- s0100000010111111110
- s1100000010111111110
- s0111101000111111110
- s1111101000111111110
- s0110011000111111110
- s1110011000111111110
- s0100100100111111110
- s1100100100111111110
- s0010000010111111110
- s1010000010111111110
- s0010100100111111110
- s1010100100111111110
- s0110000010111111110
- s1110000010111111110
- s0001011000111111110
- s1001011000111111110
- s0110100100111111110
- s1110100100111111110
- s0101011000111111110
- s1101011000111111110
- s0001000010111111110
- s1001000010111111110
- s0011011000111111110
- s1011011000111111110
- s0001100100111111110
- s1001100100111111110
- s0000010100111111110
- s1000010100111111110
- s0101000010111111110
- s1101000010111111110
- s0111011000111111110
- s1111011000111111110
- s0101100100111111110
- s1101100100111111110
- s0100010100111111110
- s1100010100111111110
- s0000111000111111110
- s1000111000111111110
- s0011000010111111110
- s1011000010111111110
- s0100111000111111110
- s1100111000111111110
- s0011100100111111110
- s1011100100111111110
- s0010010100111111110
- s1010010100111111110
- s0111000010111111110
- s1111000010111111110
- s0111100100111111110
- s1111100100111111110
- s0110010100111111110
- s1110010100111111110
- s0000100010111111110
- s1000100010111111110
- s0010111000111111110
- s1010111000111111110
- s0100100010111111110
- s1100100010111111110
- s0000000001111111110
- s1000000001111111110
- s0110111000111111110
- s1110111000111111110
- s0100000001111111110
- s1100000001111111110
- s0001010100111111110
- s1001010100111111110
- s0101010100111111110
- s1101010100111111110
- s0010100010111111110
- s1010100010111111110
- s0000001100111111110
- s1000001100111111110
- s0110100010111111110
- s1110100010111111110
- s0010000001111111110
- s1010000001111111110
- s0001111000111111110
- s1001111000111111110
- s0100001100111111110
- s1100001100111111110
- s0110000001111111110
- s1110000001111111110
- s0101111000111111110
- s1101111000111111110
- s0011010100111111110
- s1011010100111111110
- s0111010100111111110
- s1111010100111111110
- s0010001100111111110
- s1010001100111111110
- s0001100010111111110
- s1001100010111111110
- s0000010010111111110
- s1000010010111111110
- s0110001100111111110
- s0011111000111111110
- s1100010010111111110
- s1011111000111111110
- s0000110100111111110
- s1000110100111111110
- s1110001100111111110
- s0101100010111111110
- s0001000001111111110
- s1101100010111111110
- s1001000001111111110
- s0100010010111111110
- s0111111000111111110
- s1111111000111111110
- s0100110100111111110
- s1100110100111111110
- s0101000001111111110
- s1101000001111111110
- s0011100010111111110
- s1011100010111111110
- s0010010010111111110
- s1010010010111111110
- s0001001100111111110
- s0010110100111111110
- s1010110100111111110
- s1001001100111111110
- s0111100010111111110
- s1111100010111111110
- s0110010010111111110
- s1110010010111111110
- s1011000001111111110
- s0011000001111111110
- s0110110100111111110
- s1110110100111111110
- s0101001100111111110
- s1101001100111111110
- s0111000001111111110
- s1111000001111111110
- s0000100001111111110
- s1000100001111111110
- s0011001100111111110
- s1011001100111111110
- s0001010010111111110
- s1001010010111111110
- s0100100001111111110
- s1100100001111111110
- s0001110100111111110
- s1001110100111111110
- s0111001100111111110
- s1111001100111111110
- s0101010010111111110
- s1101010010111111110
- s0101110100111111110
- s1101110100111111110
- s0000001010111111110
- s1000001010111111110
- s0000101100111111110
- s1000101100111111110
- s0100001010111111110
- s1100001010111111110
- s0010100001111111110
- s1010100001111111110
- s0100101100111111110
- s1100101100111111110
- s0011010010111111110
- s1011010010111111110
- s0110100001111111110
- s1110100001111111110
- s0011110100111111110
- s1011110100111111110
- s0111010010111111110
- s1111010010111111110
- s0111110100111111110
- s1111110100111111110
- s0010001010111111110
- s1010001010111111110
- s0010101100111111110
- s1010101100111111110
- s0000110010111111110
- s1000110010111111110
- s0110001010111111110
- s1110001010111111110
- s0110101100111111110
- s1110101100111111110
- s0100110010111111110
- s1100110010111111110
- s0001100001111111110
- s1001100001111111110
- s0000010001111111110
- s1000010001111111110
- s0101100001111111110
- s1101100001111111110
- s0100010001111111110
- s1100010001111111110
- s0010110010111111110
- s1010110010111111110
- s0001001010111111110
- s1001001010111111110
- s1110110010111111110
- s0001101100111111110
- s1001101100111111110
- s0000011100111111110
- s1000011100111111110
- s0010010001111111110
- s1010010001111111110
- s0110110010111111110
- s0101001010111111110
- s1101001010111111110
- s0011100001111111110
- s1011100001111111110
- s0101101100111111110
- s1101101100111111110
- s0100011100111111110
- s1100011100111111110
- s0111100001111111110
- s1111100001111111110
- s0110010001111111110
- s1110010001111111110
- s0011001010111111110
- s1011001010111111110
- s0000000110111111110
- s1000000110111111110
- s1011101100111111110
- s0011101100111111110
- s1100000110111111110
- s0010011100111111110
- s1010011100111111110
- s0001110010111111110
- s1001110010111111110
- s0111001010111111110
- s1111001010111111110
- s0100000110111111110
- s0111101100111111110
- s1111101100111111110
- s0110011100111111110
- s1110011100111111110
- s0101110010111111110
- s1101110010111111110
- s0001010001111111110
- s1001010001111111110
- s0000101010111111110
- s1000101010111111110
- s0101010001111111110
- s1101010001111111110
- s0100101010111111110
- s1100101010111111110
- s0010000110111111110
- s1010000110111111110
- s0000001001111111110
- s1000001001111111110
- s0011110010111111110
- s1011110010111111110
- s0110000110111111110
- s1110000110111111110
- s0100001001111111110
- s1100001001111111110
- s0001011100111111110
- s1001011100111111110
- s0111110010111111110
- s1111110010111111110
- s0011010001111111110
- s1011010001111111110
- s0101011100111111110
- s1101011100111111110
- s0010101010111111110
- s1010101010111111110
- s0111010001111111110
- s1111010001111111110
- s0110101010111111110
- s1110101010111111110
- s0010001001111111110
- s1010001001111111110
- s0001000110111111110
- s1001000110111111110
- s0000110001111111110
- s1000110001111111110
- s0110001001111111110
- s1110001001111111110
- s0011011100111111110
- s1011011100111111110
- s0101000110111111110
- s1101000110111111110
- s0100110001111111110
- s1100110001111111110
- s0111011100111111110
- s1111011100111111110
- s0001101010111111110
- s1001101010111111110
- s0000011010111111110
- s1000011010111111110
- s0100011010111111110
- s0000111100111111110
- s1000111100111111110
- s1001001001111111110
- s0101101010111111110
- s1101101010111111110
- s1100011010111111110
- s1010110001111111110
- s0011000110111111110
- s0001001001111111110
- s1011000110111111110
- s0010110001111111110
- s0100111100111111110
- s1100111100111111110
- s0111000110111111110
- s1111000110111111110
- s0110110001111111110
- s1110110001111111110
- s0101001001111111110
- s1101001001111111110
- s0011101010111111110
- s1011101010111111110
- s0010011010111111110
- s1010011010111111110
- s0000100110111111110
- s1000100110111111110
- s1011001001111111110
- s0010111100111111110
- s1010111100111111110
- s0111101010111111110
- s1111101010111111110
- s0110011010111111110
- s0000000101111111110
- s1110011010111111110
- s0100100110111111110
- s1100100110111111110
- s0011001001111111110
- s1000000101111111110
- s0110111100111111110
- s1110111100111111110
- s0001110001111111110
- s1001110001111111110
- s0111001001111111110
- s1111001001111111110
- s0100000101111111110
- s1100000101111111110
- s0101110001111111110
- s1101110001111111110
- s0010100110111111110
- s1010100110111111110
- s0000101001111111110
- s1000101001111111110
- s0001011010111111110
- s1001011010111111110
- s0110100110111111110
- s1110100110111111110
- s0100101001111111110
- s1100101001111111110
- s0010000101111111110
- s1010000101111111110
- s0001111100111111110
- s1001111100111111110
- s0101011010111111110
- s1101011010111111110
- s0011110001111111110
- s1011110001111111110
- s0110000101111111110
- s1110000101111111110
- s0101111100111111110
- s1101111100111111110
- s0111110001111111110
- s1111110001111111110
- s0010101001111111110
- s1010101001111111110
- s0011011010111111110
- s1011011010111111110
- s0001100110111111110
- s1001100110111111110
- s0000010110111111110
- s1000010110111111110
- s0110101001111111110
- s1110101001111111110
- s0011111100111111110
- s1011111100111111110
- s1001000101111111110
- s0111011010111111110
- s1111011010111111110
- s0101100110111111110
- s1101100110111111110
- s0100010110111111110
- s1100010110111111110
- s0001000101111111110
- s0111111100111111110
- s1111111100111111110
- s0101000101111111110
- s1101000101111111110
- s0000111010111111110
- s1000111010111111110
- s0011100110111111110
- s0100111010111111110
- s1100111010111111110
- s1000011001111111110
- s1011100110111111110
- s0010010110111111110
- s1010010110111111110
- s0001101001111111110
- s1001101001111111110
- s0000011001111111110
- s1111100110111111110
- s0111100110111111110
- s0110010110111111110
- s1110010110111111110
- s0101101001111111110
- s1101101001111111110
- s0100011001111111110
- s1011000101111111110
- s1100011001111111110
- s0011000101111111110
- s0111000101111111110
- s1111000101111111110
- s0000000011111111110
- s1000000011111111110
- s0010111010111111110
- s1010111010111111110
- s0110111010111111110
- s1100000011111111110
- s0100000011111111110
- s1110111010111111110
- s0011101001111111110
- s1011101001111111110
- s1000100101111111110
- s0010011001111111110
- s1010011001111111110
- s0000100101111111110
- s0001010110111111110
- s1001010110111111110
- s0111101001111111110
- s1111101001111111110
- s0110011001111111110
- s1110011001111111110
- s0100100101111111110
- s1100100101111111110
- s0101010110111111110
- s1101010110111111110
- s0000001110111111110
- s1000001110111111110
- s0010000011111111110
- s1010000011111111110
- s0001111010111111110
- s1001111010111111110
- s0100001110111111110
- s1100001110111111110
- s0010100101111111110
- s1010100101111111110
- s0110000011111111110
- s1110000011111111110
- s0101111010111111110
- s1101111010111111110
- s0011010110111111110
- s1011010110111111110
- s0001011001111111110
- s1001011001111111110
- s0110100101111111110
- s1110100101111111110
- s0111010110111111110
- s1111010110111111110
- s0101011001111111110
- s1101011001111111110
- s0010001110111111110
- s1010001110111111110
- s0011111010111111110
- s1011111010111111110
- s0000110110111111110
- s1000110110111111110
- s0110001110111111110
- s1110001110111111110
- s0001000011111111110
- s1001000011111111110
- s0111111010111111110
- s1111111010111111110
- s0100110110111111110
- s1100110110111111110
- s1101000011111111110
- s1000010101111111110
- s0101000011111111110
- s0011011001111111110
- s1011011001111111110
- s0001100101111111110
- s1001100101111111110
- s0000010101111111110
- s0111011001111111110
- s1111011001111111110
- s0101100101111111110
- s1101100101111111110
- s0100010101111111110
- s1100010101111111110
- s0010110110111111110
- s1010110110111111110
- s0001001110111111110
- s1001001110111111110
- s0000111001111111110
- s1000111001111111110
- s0011000011111111110
- s1011000011111111110
- s1100111001111111110
- s0110110110111111110
- s1110110110111111110
- s0101001110111111110
- s1101001110111111110
- s0100111001111111110
- s0011100101111111110
- s1111000011111111110
- s1011100101111111110
- s0010010101111111110
- s1010010101111111110
- s0111000011111111110
- s0111100101111111110
- s1111100101111111110
- s0110010101111111110
- s1110010101111111110
- s0000100011111111110
- s1000100011111111110
- s0011001110111111110
- s1011001110111111110
- s0010111001111111110
- s1010111001111111110
- s0100100011111111110
- s1100100011111111110
- s0001110110111111110
- s1001110110111111110
- s0111001110111111110
- s1111001110111111110
- s0110111001111111110
- s1110111001111111110
- s0101110110111111110
- s1101110110111111110
- s0001010101111111110
- s1001010101111111110
- s0000101110111111110
- s1000101110111111110
- s0010100011111111110
- s0101010101111111110
- s1101010101111111110
- s1010100011111111110
- s0100101110111111110
- s1100101110111111110
- s0000001101111111110
- s1000001101111111110
- s0110100011111111110
- s1110100011111111110
- s0011110110111111110
- s1011110110111111110
- s0001111001111111110
- s1001111001111111110
- s0100001101111111110
- s1100001101111111110
- s0111110110111111110
- s1111110110111111110
- s0101111001111111110
- s1101111001111111110
- s0011010101111111110
- s1011010101111111110
- s0010101110111111110
- s1010101110111111110
- s0111010101111111110
- s1111010101111111110
- s0000010011111111110
- s0001100011111111110
- s0110101110111111110
- s1110101110111111110
- s1001100011111111110
- s0010001101111111110
- s1010001101111111110
- s1000010011111111110
- s0000110101111111110
- s1101100011111111110
- s0101100011111111110
- s0011111001111111110
- s1011111001111111110
- s1000110101111111110
- s0110001101111111110
- s1110001101111111110
- s0100010011111111110
- s1100010011111111110
- s0111111001111111110
- s1111111001111111110
- s0100110101111111110
- s1100110101111111110
- s0011100011111111110
- s0001101110111111110
- s1001101110111111110
- s0000011110111111110
- s1000011110111111110
- s1011100011111111110
- s0010010011111111110
- s1010010011111111110
- s0100011110111111110
- s1101101110111111110
- s0111100011111111110
- s0101101110111111110
- s1100011110111111110
- s0010110101111111110
- s0110010011111111110
- s1010110101111111110
- s0001001101111111110
- s1111100011111111110
- s1001001101111111110
- s1110010011111111110
- s0110110101111111110
- s1110110101111111110
- s0101001101111111110
- s1101001101111111110
- s0011101110111111110
- s1011101110111111110
- s0010011110111111110
- s1010011110111111110
- s0111101110111111110
- s1111101110111111110
- s0110011110111111110
- s1110011110111111110
- s0011001101111111110
- s1011001101111111110
- s0001010011111111110
- s1001010011111111110
- s0001110101111111110
- s1001110101111111110
- s0111001101111111110
- s1111001101111111110
- s0101010011111111110
- s1101010011111111110
- s0000001011111111110
- s0101110101111111110
- s1101110101111111110
- s1000001011111111110
- s0000101101111111110
- s1000101101111111110
- s0100001011111111110
- s1100001011111111110
- s0001011110111111110
- s1001011110111111110
- s0100101101111111110
- s1100101101111111110
- s0011010011111111110
- s1011010011111111110
- s0101011110111111110
- s1101011110111111110
- s0011110101111111110
- s1011110101111111110
- s0111010011111111110
- s1111010011111111110
- s0111110101111111110
- s1111110101111111110
- s0010001011111111110
- s1010001011111111110
- s0010101101111111110
- s1010101101111111110
- s0000110011111111110
- s1000110011111111110
- s0110001011111111110
- s1110001011111111110
- s0011011110111111110
- s1011011110111111110
- s0110101101111111110
- s1110101101111111110
- s0100110011111111110
- s1100110011111111110
- s0111011110111111110
- s1111011110111111110
- s0000111110111111110
- s1000111110111111110
- s0010110011111111110
- s1010110011111111110
- s0001001011111111110
- s1001001011111111110
- s0100111110111111110
- s1100111110111111110
- s0001101101111111110
- s1001101101111111110
- s0000011101111111110
- s1000011101111111110
- s0110110011111111110
- s1110110011111111110
- s1101001011111111110
- s0101001011111111110
- s0101101101111111110
- s1101101101111111110
- s0100011101111111110
- s1100011101111111110
- s0000000111111111110
- s0010111110111111110
- s1010111110111111110
- s1000000111111111110
- s0011001011111111110
- s1011001011111111110
- s0100000111111111110
- s0110111110111111110
- s1100000111111111110
- s0111001011111111110
- s1111001011111111110
- s1110111110111111110
- s0011101101111111110
- s1011101101111111110
- s0010011101111111110
- s1001110011111111110
- s1010011101111111110
- s0001110011111111110
- s0111101101111111110
- s1111101101111111110
- s0110011101111111110
- s1110011101111111110
- s0101110011111111110
- s1101110011111111110
- s0000101011111111110
- s1000101011111111110
- s0100101011111111110
- s1100101011111111110
- s0010000111111111110
- s1010000111111111110
- s0001111110111111110
- s1001111110111111110
- s0011110011111111110
- s1011110011111111110
- s0110000111111111110
- s1110000111111111110
- s0101111110111111110
- s1101111110111111110
- s0001011101111111110
- s1001011101111111110
- s0111110011111111110
- s1111110011111111110
- s0101011101111111110
- s1101011101111111110
- s0010101011111111110
- s1010101011111111110
- s0110101011111111110
- s1110101011111111110
- s0011111110111111110
- s1011111110111111110
- s0001000111111111110
- s1001000111111111110
- s0111111110111111110
- s1111111110111111110
- s0011011101111111110
- s1011011101111111110
- s0101000111111111110
- s1101000111111111110
- s0111011101111111110
- s1111011101111111110
- s0000011011111111110
- s0001101011111111110
- s1001101011111111110
- s1000011011111111110
- s1101101011111111110
- s0101101011111111110
- s0000111101111111110
- s1000111101111111110
- s0100011011111111110
- s1100011011111111110
- s0011000111111111110
- s1011000111111111110
- s0100111101111111110
- s1100111101111111110
- s0111000111111111110
- s1111000111111111110
- s0000100111111111110
- s1000100111111111110
- s0011101011111111110
- s1011101011111111110
- s0010011011111111110
- s1010011011111111110
- s0111101011111111110
- s0010111101111111110
- s1010111101111111110
- s1111101011111111110
- s0110011011111111110
- s1110011011111111110
- s0100100111111111110
- s1100100111111111110
- s0110111101111111110
- s1110111101111111110
- s0010100111111111110
- s1010100111111111110
- s0001011011111111110
- s1001011011111111110
- s0110100111111111110
- s1110100111111111110
- s0001111101111111110
- s1001111101111111110
- s0101011011111111110
- s1101011011111111110
- s0101111101111111110
- s1101111101111111110
- s0001100111111111110
- s1001100111111111110
- s0011011011111111110
- s1011011011111111110
- s0000010111111111110
- s1000010111111111110
- s1101100111111111110
- s0101100111111111110
- s0011111101111111110
- s1011111101111111110
- s0111011011111111110
- s1111011011111111110
- s0100010111111111110
- s1100010111111111110
- s0111111101111111110
- s1111111101111111110
- s0000111011111111110
- s1000111011111111110
- s0011100111111111110
- s0100111011111111110
- s1100111011111111110
- s1011100111111111110
- s0010010111111111110
- s1010010111111111110
- s0111100111111111110
- s1111100111111111110
- s0110010111111111110
- s1110010111111111110
- s0010111011111111110
- s1010111011111111110
- s0110111011111111110
- s1110111011111111110
- s0001010111111111110
- s1001010111111111110
- s0101010111111111110
- s1101010111111111110
- s0000001111111111110
- s1000001111111111110
- s0001111011111111110
- s1001111011111111110
- s0100001111111111110
- s1100001111111111110
- s0101111011111111110
- s1101111011111111110
- s0011010111111111110
- s1011010111111111110
- s0111010111111111110
- s1111010111111111110
- s0010001111111111110
- s1010001111111111110
- s0011111011111111110
- s1011111011111111110
- s0000110111111111110
- s1000110111111111110
- s0110001111111111110
- s1110001111111111110
- s0111111011111111110
- s1111111011111111110
- s0100110111111111110
- s1100110111111111110
- s0010110111111111110
- s1010110111111111110
- s0001001111111111110
- s1001001111111111110
- s0110110111111111110
- s1110110111111111110
- s0101001111111111110
- s1101001111111111110
- s0011001111111111110
- s1011001111111111110
- s0001110111111111110
- s1001110111111111110
- s0111001111111111110
- s1111001111111111110
- s0101110111111111110
- s1101110111111111110
- s0000101111111111110
- s1000101111111111110
- s0100101111111111110
- s1100101111111111110
- s0011110111111111110
- s1011110111111111110
- s0111110111111111110
- s1111110111111111110
- s0010101111111111110
- s1010101111111111110
- s0110101111111111110
- s1110101111111111110
- s0001101111111111110
- s1001101111111111110
- s0000011111111111110
- s1000011111111111110
- s0101101111111111110
- s1101101111111111110
- s0100011111111111110
- s1100011111111111110
- s0011101111111111110
- s1011101111111111110
- s0010011111111111110
- s1010011111111111110
- s0111101111111111110
- s1111101111111111110
- s0110011111111111110
- s1110011111111111110
- s0001011111111111110
- s1001011111111111110
- s0101011111111111110
- s1101011111111111110
- s0011011111111111110
- s1011011111111111110
- s0111011111111111110
- s1111011111111111110
- s0000111111111111110
- s1000111111111111110
- s0100111111111111110
- s1100111111111111110
- s0010111111111111110
- s1010111111111111110
- s0110111111111111110
- s1110111111111111110
- s0001111111111111110
- s1001111111111111110
- s0101111111111111110
- s1101111111111111110
- s0011111111111111110
- s1011111111111111110
- s0111111111111111110
- s1111111111111111110

Logical rules